A drug

## Properties
* Formula: PO4. Al
* Exact mass: 121.9350
* Mol weight: 121.95

## Efficacy
* Antacid

## Class
* Gastrointestinal agent
* DG01975  Agents for peptic ulcer
* DG01954  Antacid
* DG01680  Aluminum compounds antacid

The drug described above: Aluminum phosphate (USP)
KEGG drug D02862
Also called: Phosphaljel (TN)

## Classification
* Anatomical Therapeutic Chemical (ATC) classification > A ALIMENTARY TRACT AND METABOLISM > A02 DRUGS FOR ACID RELATED DISORDERS > A02A ANTACIDS > A02AB Aluminium compounds > A02AB03 Aluminium phosphate
* Drug groups > Gastrointestinal agent > DG01975  Agents for peptic ulcer > DG01954  Antacid > DG01680  Aluminum compounds antacid

## Comment
* ATC code: A02AB03

## Cross-references
* CAS: 7784-30-7
* PubChem: 17397019
* LigandBox: D02862
* NIKKAJI: J96.059D
